Phosphatidylethanolamine biosynthesis in Thiobacillus denitrificans (strain ATCC 25259 / T1)

Class: Phospholipid metabolism

Sub-pathway: phosphatidylethanolamine from CDP-diacylglycerol
Step 2 of 2: Phosphatidylserine decarboxylase proenzyme, gene psd (Tbd_1988), UniProt Q3SHE5, EC 4.1.1.65
  a 1,2-diacyl-sn-glycero-3-phospho-L-serine + H(+) = a 1,2-diacyl-sn-glycero-3-phosphoethanolamine + CO2 [RHEA:20828]
  Cofactors: pyruvate
  Location: Cell membrane; Peripheral membrane protein
  Function: Catalyzes the formation of phosphatidylethanolamine (PtdEtn) from phosphatidylserine (PtdSer).
  Evidence for the pathway: by sequence model
